Organism: Escherichia coli (strain SMS-3-5 / SECEC)

Member: Crotonobetainyl-CoA reductase, gene caiA (EcSMS35_0040), UniProt B1LFX2, EC 1.3.8.13
  4-(trimethylamino)butanoyl-CoA + oxidized [electron-transfer flavoprotein] + H(+) = crotonobetainyl-CoA + reduced [electron-transfer flavoprotein] [RHEA:51584]
  Cofactors: FAD
  Location: Cytoplasm
  Evidence for the pathway: by sequence model
Member: L-carnitine CoA-transferase, gene caiB (EcSMS35_0039), UniProt B1LFX1, EC 2.8.3.21
  crotonobetainyl-CoA + (R)-carnitine = crotonobetaine + (R)-carnitinyl-CoA [RHEA:28526]
  4-(trimethylamino)butanoyl-CoA + (R)-carnitine = (R)-carnitinyl-CoA + 4-(trimethylamino)butanoate [RHEA:28418]
  Location: Cytoplasm
  Function: Catalyzes the reversible transfer of the CoA moiety from gamma-butyrobetainyl-CoA to L-carnitine to generate L-carnitinyl-CoA and gamma-butyrobetaine. Is also able to catalyze the reversible transfer of the CoA moiety from gamma-butyrobetainyl-CoA or L-carnitinyl-CoA to crotonobetaine to generate crotonobetainyl-CoA.
  Evidence for the pathway: by sequence model
Member: Crotonobetaine/carnitine--CoA ligase, gene caiC (EcSMS35_0038), UniProt B1LFX0, EC 6.2.1.48
  4-(trimethylamino)butanoate + ATP + CoA = 4-(trimethylamino)butanoyl-CoA + AMP + diphosphate [RHEA:55960]
  crotonobetaine + ATP + CoA = crotonobetainyl-CoA + AMP + diphosphate [RHEA:30079]
  (R)-carnitine + ATP + CoA = (R)-carnitinyl-CoA + AMP + diphosphate [RHEA:28514]
  Evidence for the pathway: by sequence model
Member: Carnitinyl-CoA dehydratase, gene caiD (EcSMS35_0037), UniProt B1LFW9, EC 4.2.1.149
  (R)-carnitinyl-CoA = crotonobetainyl-CoA + H2O [RHEA:28338]
  Evidence for the pathway: by sequence model
Member: Carnitine operon protein CaiE, gene caiE (EcSMS35_0036), UniProt B1LFW8
  Function: Overproduction of CaiE stimulates the activity of CaiB and CaiD.
  Evidence for the pathway: by sequence model
Member: L-carnitine/gamma-butyrobetaine antiporter, gene caiT (EcSMS35_0041), UniProt B1LFX3
  4-(trimethylamino)butanoate(in) + (R)-carnitine(out) = 4-(trimethylamino)butanoate(out) + (R)-carnitine(in) [RHEA:29427]
  Location: Cell inner membrane; Multi-pass membrane protein
  Evidence for the pathway: by sequence model
Member: Protein FixA, gene fixA (EcSMS35_0043), UniProt B1LFX5
  Function: Required for anaerobic carnitine reduction. May bring reductant to CaiA.
  Evidence for the pathway: by sequence model
Member: Protein FixB, gene fixB (EcSMS35_0044), UniProt B1LFX6
  Function: Required for anaerobic carnitine reduction. May bring reductant to CaiA.
  Evidence for the pathway: by sequence model

Pathway: carnitine metabolism (amine and polyamine metabolism) in Escherichia coli (strain SMS-3-5 / SECEC).
